# C1x-C2x:*-*:C1x+C2y-C1x+C2y; C2y-C1y:*-*:C1b+C2y+C5x-C1b+C2y+C5x
KEGG reaction class RC01258 (atom-type changes at the reaction centre, the different atoms and the matched atoms)

Substrate-product pairs:
Prostaglandin B2 / Prostaglandin C2

Reactions:
Prostaglandin B2 <=> Prostaglandin C2 (R05057)

Pathways:
Arachidonic acid metabolism (rn00590)
Metabolic pathways (rn01100)
